MNXR178083: DPNPase

Reaction: PAP (MNXM67597) + H2O (WATER) = AMP (MNXM728294) + phosphate (MNXM9)
Not balanced or not checked.
Compounds:
- PAP (MNXM67597; chebi:53758), C9H13NO2, charge 0, SMILES OCC(O)CNC1=CC=CC=C1
- H2O (WATER; mnx:WATER), H2O, charge 0, SMILES [H]O[H]
- AMP (MNXM728294; chebi:456215), C10H12N5O7P, charge -2, SMILES NC1=NC=NC2=C1N=CN2[C@@H]1O[C@H](COP(=O)([O-])[O-])[C@@H](O)[C@H]1O
- phosphate (MNXM9; chebi:43474), HO4P, charge -2, SMILES [H]OP(=O)([O-])[O-]
EC numbers: 3.1.3.7 (3'(2'),5'-bisphosphate nucleotidase)

The same reaction in each source database:
- ModelSEED rxn27537 (DPNPase; 3'(2'),5'-BISPHOSPHATE-NUCLEOTIDASE-RXN.c; 3'(2'),5'-bisphosphate nucleotidase; 3'(2'),5'-bisphosphonucleoside 3'(2')-phosphohydrolase; 3'-phosphoadenylylsulfate 3'-phosphatase; Phosphoadenylate 3'-nucleotidase): H2O + PAP = Phosphate + AMP + 4 H+
